Pathway figure: Oncogenic CSF3R Mutations in Chronic Neutrophilic Leukemia and Atypical CML
Paper: Oncogenic CSF3R Mutations in Chronic Neutrophilic Leukemia and Atypical CML. Julia E. Maxson, et al. N Engl J Med. ;368(19):1781-1790. PMC3730275, Figure 3
Text mining of the figure suggests these Homo sapiens genes: CSF3R, JAK2, TNK2, TYK2, JAK1, JAK3, CSF3

Caption: Truncation mutations in CSF3R (the receptor for G-CSF) result in increased expression levels. Downstream signaling mediators — SRC family kinases (SFKs) and TNK2 — are preferentially activated by these truncation mutations. Consequently, leukemic cells harboring the mutations are highly sensitive to dasatinib. Truncation mutations in CSF3R may also show sensitivity to JAK kinase inhibitors in the context of JAK kinase stimulation downstream of high ligand concentrations. In contrast, membrane proximal mutations in CSF3R show completely ligand-independent function. In this capacity, the dominant mode of signaling appears to operate through the JAK-STAT pathway. Thus, patients with membrane proximal mutations may be candidates for treatment with JAK kinase inhibitors, such as the JAK1/2 inhibitor ruxolitinib.
